Pathway figure: Depiction of AC5 signaling effects on cellular antioxidant imbalances in AC5WT and AC5KO hearts
Paper: Adenylyl cyclase isoforms 5 and 6 in the cardiovascular system: complex regulation and divergent roles. Saeid Maghsoudi, et al. Front Pharmacol. 2024;15(NA). PMC11021717, F7
Text mining of the figure suggests these Homo sapiens genes: ADRB2, NR1H4, BFAR, ADCY5, ATP8A2, PRKAR1A, PRKAR1B, PRKAR2A, PRKAR2B, PRKACA, PRKACB, PRKACG, SOD2, EPHB2, MAPK1, MAPK3, RAF1, MAP2K7, MAP2K1, MAP2K2, CAMP

Caption: Depiction of AC5 signaling effects on cellular antioxidant imbalances in AC5WT and AC5KO hearts. When AC5 is disrupted (AC5KO), there is less βAR-stimulated cAMP, which decreases PKA activity. Lack of PKA leads to the activation of the Raf-1/MEK-ERK signaling pathway to increase the expression of MnSOD. This results in attenuation of oxidative stress. MnSOD antioxidant defense is not as present in AC5WT. O• indicates oxidative stress. Adapted from (Chester and Watts, 2007); image designed using BioRender
